Curated chemical-gene interactions, Comparative Toxicogenomics Database
Organism: Rattus norvegicus

Effects on cell and tissue processes:
- the compound results in increased axonogenesis, in Cerebral Cortex, Neurons, Neuroglia, Cells, Cultured, Axons (PMID 28510766)
- the compound results in increased dendrite arborization, in Brain, Neurons, Cells, Cultured (PMID 30225637)
- 666-15 compound inhibits the reaction [the compound results in increased dendrite arborization], in Brain, Neurons, Cells, Cultured (PMID 30225637)
- CREB1 protein affects the reaction [the compound results in increased dendrite arborization], in Brain, Neurons, Cells, Cultured (PMID 30225637)
- the compound results in increased dendrite extension, in Cerebral Cortex, Neurons, Neuroglia, Cells, Cultured, Dendrites (PMID 28510766)

Compound: 3,3'-dichlorobiphenyl (MeSH C029906)
